Pathway: fatty acid reduction for biolumincescence
Organism: Photorhabdus laumondii subsp. laumondii (strain DSM 15139 / CIP 105565 / TT01) (Photorhabdus luminescens subsp. laumondii)

Class: Lipid metabolism

Member: Long-chain acyl-protein thioester reductase, gene luxC (plu2079), UniProt Q7N577, EC 1.2.1.50
  a long-chain fatty aldehyde + NADP(+) + CoA = a long-chain fatty acyl-CoA + NADPH + H(+) [RHEA:15437]
  Function: LuxC is the fatty acid reductase enzyme responsible for synthesis of the aldehyde substrate for the luminescent reaction catalyzed by luciferase.
Member: Acyl transferase, gene luxD (plu2080), UniProt Q7N576, EC 2.3.1.-
  Function: Acyl transferase is part of the fatty acid reductase system required for aldehyde biosynthesis; it produces fatty acids for the luminescent reaction.
  Evidence for the pathway: by sequence model
